Possible Homo sapiens genes, matched automatically to the figure's text: SMAD7, SMAD2, TF, FUT8

Caption: Working model for onset of emphysema in Fut8+/− mice upon exposure to CS. It was reported previously () that Fut8−/− mice show emphysematous changes in the lung due to a lack of core fucosylation of the TGF-β1 receptor. In this study, Fut8 expression was down-regulated by exposure to CS, resulting a much lower level of core fucosylation. This change in N-glycosylation led to more severe impairment of the TGF-β1 signaling pathway. Moreover, CS evoked an up-regulation of Smad7, a key inhibitory factor associated with Smad2 phosphorylation. Comprehensively, a lower degree of core fucosylation appears to increase the susceptibility to CS-induced emphysemas. TβRI and TβRII, TGF-β receptors I and II, respectively; TF, transcription factor; ECM, extracellular matrix.
Paper: Sensitivity of Heterozygous α1,6-Fucosyltransferase Knock-out Mice to Cigarette Smoke-induced Emphysema. Congxiao Gao, et al. J Biol Chem. 2012 May 11;287(20):16699-16708. PMC3351343, FIGURE 6
Pathway figure: Working model for onset of emphysema in Fut8+/− mice upon exposure to CS
